rp1l1a (ZFIN:ZDB-GENE-120711-1)
Organism: Danio rerio
Type: Gene Ontology causal activity model

Annotated activities:
- rp1l1a acts causally upstream of or within cerebellum development [PMID 27029556]
- rp1l1a acts causally upstream of or within convergent extension [PMID 27029556]
- rp1l1a acts causally upstream of or within retina development in camera-type eye [PMID 27029556]